Kinetic measurements of one enzymatic reaction
Ovis aries: 21-hydroxysteroid dehydrogenase (NAD+) (EC 1.1.1.150). Source: The 21-Hydroxysteroid Dehydrogenases of Liver. A NICOTINAMIDE ADENINE DINUCLEOTIDE PHOSPHATE DEHYDROGENASE AND TWO NICOTINAMIDE ADENINE DINUCLEOTIDE DEHYDROGENASES (PMID 14253469).
  forward direction; tissue liver; rate law Michaelis-Menten; pH 5.9, 30 °C; Km(21-Dehydrocortisol) 0.000182 M, kcat 0.0009333 s^-1, concentration(unknown compound) 0.019 mg/ml, concentration(21-Dehydrocortisol) 8.3e-05 to 0.000666 M, concentration(NADH) 0.00018 M
  forward direction; tissue liver; inhibited by NADP+; rate law Competitive inhibition; pH 5.9, 30 °C; concentration(unknown compound) 0.019 mg/ml, concentration(NADP+) 0 to 0.000311 M, Ki(NADP+) 0.000143 ± 3.8e-05 M, concentration(NADH) 1.25e-05 to 0.0001 M, concentration(21-Dehydrocortisol) 0.00035 M
  forward direction; tissue liver; rate law Competitive product inhibition; pH 5.9, 30 °C; concentration(NADH) 1.25e-05 to 0.0001 M, concentration(NAD+) 0 to 0.000349 M, Ki(NAD+) 0.000249 ± 0.000186 M, concentration(unknown compound) 0.019 mg/ml, concentration(21-Dehydrocortisol) 0.00035 M
  forward direction; tissue liver; rate law Michaelis-Menten; pH 6.3, 30 °C; Km(NADH) 1e-05 to 4.8e-05 M, concentration(21-Dehydrocortisol) 0.00034 M, concentration(NADH) 2.22e-06 to 7.38e-06 M, concentration(unknown compound) 0.019 mg/ml
  forward direction; tissue liver; rate law Michaelis-Menten; pH 7.2, 30 °C; concentration(NADH) 2.22e-06 to 7.38e-06 M, concentration(unknown compound) 0.019 mg/ml, concentration(21-Dehydrocortisol) 0.00034 M, Km(NADH) 2.3e-06 to 2.7e-05 M
Rattus norvegicus: 3(or 17)beta-hydroxysteroid dehydrogenase (EC 1.1.1.51), Akr1c12 (Q2MHD9). Source: Molecular cloning of a novel type of rat cytoplasmic 17beta-hydroxysteroid dehydrogenase distinct from the type 5 isozyme (PMID 16788056).
  forward direction; tissue liver; rate law Michaelis-Menten; recombinant; pH 7.4, 25 °C; Km(21-Dehydrocortisol) 4.5e-06 M, concentration(NADH) 0.0001 M, kcat 0.3833 s^-1, kcat/Km(21-Dehydrocortisol) 8.5e+04 M^-1 s^-1

Reaction: NADH + H+ + 21-Dehydrocortisol <-> NAD+ + Cortisol (SABIO-RK)